Methapyrilene H1-Antihistamine Action
Source: PathBank, through Pathway Commons. Organism: Homo sapiens.
Genes (8): GNAQ, GNB1, GNG2, HRH1, ITPR1, NFKB1, PLCB1, PRKCB
Small molecules (5): 1,2-diacyl-sn-glycerol; 1-phosphatidyl-1D-myo-inositol 4,5-bisphosphate; 1D-myo-inositol 1,4,5-trisphosphate; calcium(2+); histamine
The pairs below are inferred automatically from reactions and complexes. Any citations are for those, not for the pair itself.

Network:
histamine affects HRH1 [PMID 2419744, 11238657, 12147327, 16354729, 18360087, 23333628].
1-phosphatidyl-1D-myo-inositol 4,5-bisphosphate is consumed under control of PLCB1 [PMID 11672421, 11752597, 15219998, 15343367, 17376402].
1-phosphatidyl-1D-myo-inositol 4,5-bisphosphate is used to produce 1D-myo-inositol 1,4,5-trisphosphate [PMID 7486687, 10579907, 11399424, 11672421, 11752597, 13678960 and 5 more]; 1,2-diacyl-sn-glycerol.
PLCB1 controls production of 1D-myo-inositol 1,4,5-trisphosphate [PMID 1319997, 1328213, 1708307, 2558572, 3144974, 7683662 and 35 more]; 1,2-diacyl-sn-glycerol [PMID 1333955, 1374290, 1376928, 1599430, 1644792, 1705565 and 20 more].
ITPR1 controls transport of the chemical calcium(2+) [PMID 1693919, 11413485, 12471263, 15545263, 16920709, 17429043 and 5 more].
Found in complexes with one another: GNAQ, GNB1, GNG2, HRH1 [PMID 7972043, 9238069, 10518015, 15004227, 15782186, 16099817 and 3 more].
GNAQ interacts with PLCB1 [PMID 11753430, 12193606, 16754659].
NFKB1 interacts with PRKCB.